Reaction class: C1b-C2b:*-*:C5a+C5a-C2y+C5a; C1b-C2x:*-*:C2b+C4a-C2x+C2x; C4a-C2x:*-*:C1b+O4a-C2x+O2x; C5a-C2y:O5a+*-*+O2x:C1b+C1b-C1x+C2b; O4a-O2x:*-C2y:C4a-C2x
KEGG reaction class RC02667 (atom-type changes at the reaction centre, the different atoms and the matched atoms)

Substrate-product pairs:
* 3-Oxo-5,6-dehydrosuberyl-CoA semialdehyde / 2-Oxepin-2(3H)-ylideneacetyl-CoA

Reactions:
* 2-Oxepin-2(3H)-ylideneacetyl-CoA + H2O <=> 3-Oxo-5,6-dehydrosuberyl-CoA semialdehyde (R09836)

Pathways:
* Phenylalanine metabolism (rn00360)
* Metabolic pathways (rn01100)
* Microbial metabolism in diverse environments (rn01120)

Orthologs:
* oxepin-CoA hydrolase / 3-oxo-5,6-dehydrosuberyl-CoA semialdehyde dehydrogenase [EC:3.3.2.12 1.2.1.91] (K02618)
